Pathway: hydrogen sulfide biosynthesis
Organism: Deinococcus radiodurans (strain ATCC 13939 / DSM 20539 / JCM 16871 / CCUG 27074 / LMG 4051 / NBRC 15346 / NCIMB 9279 / VKM B-1422 / R1)

Class: Sulfur metabolism

Sub-pathway: sulfite from sulfate
Member: Adenosine 5'-phosphosulfate reductase, gene cysH (DR_A0015), UniProt P56860, EC 1.8.4.10
  [thioredoxin]-disulfide + sulfite + AMP + 2 H(+) = adenosine 5'-phosphosulfate + [thioredoxin]-dithiol [RHEA:21976]
  Cofactors: [4Fe-4S] cluster
  Location: Cytoplasm
  Evidence for the pathway: by sequence model
Step 1 of 3: Sulfate adenylyltransferase, gene sat (DR_A0016), UniProt P56864, EC 2.7.7.4
  sulfate + ATP + H(+) = adenosine 5'-phosphosulfate + diphosphate [RHEA:18133]
Step 2 of 3: Adenylyl-sulfate kinase, gene cysC (DR_A0014), UniProt P56861, EC 2.7.1.25
  adenosine 5'-phosphosulfate + ATP = 3'-phosphoadenylyl sulfate + ADP + H(+) [RHEA:24152]
